n-propyl thiosulfate
Mus musculus, Comparative Toxicogenomics Database, MeSH C119234

Effects on cell and tissue processes:
- Quercetin affects the reaction [[sodium arsenate affects metabolic process] which affects the abundance of n-propyl thiosulfate], in Intestines (PMID 37797956)
- [sodium arsenate affects metabolic process] which affects the abundance of n-propyl thiosulfate, in Intestines (PMID 37797956)
